Naltrexone
Rodentia, Comparative Toxicogenomics Database, MeSH D009271

Interactions in context:
- Naltrexone inhibits the reaction [Lipopolysaccharides results in increased expression of GPT protein] (PMID 15917999)
